RGD2 (SGD:S000001847)
Organism: Saccharomyces cerevisiae S288C
Type: Gene Ontology causal activity model

Annotated activities:
- RGD2 has GTPase activator activity [direct assay: PMID 11591390]
- RGD2 acts in small GTPase-mediated signal transduction [physical interaction: PMID 11591390]
Other statements:
- RGD2 (located in cellular bud neck) [high throughput direct assay: PMID 14562095]
- RGD2 (located in cellular bud tip) [high throughput direct assay: PMID 22842922]
- RGD2 (located in cytoplasm) [high throughput direct assay: PMID 22842922]